Organism: Rattus norvegicus
Source: PhosphoSitePlus regulatory sites

Modified sites with a known effect (2):
- S167 phosphorylation: MTPTQAEsFTGGPQD | domain TORC_M | function: intracellular localization; activity, inhibited | process: apoptosis, altered; transcription, inhibited | PMID 21220102
- S215 phosphorylation: KAGSRPKsCEVPGIN | domain TORC_M | process: transcription, induced | note: neuroprotection against 6-OHDA cytotoxicity | PMID 27903866

Protein: Crtc1 (CREB regulated transcription coactivator 1)
Protein type: Transcription factor
UniProt: Q157S1
